Subunit: PLA2G4D
Organism: Homo sapiens

Complexes listed under this subunit:
PLA2G4D x2 [PDB; PDB:5izr, PDB:5iz5, PDB:5ixc]